Drug: Clopidogrel besilate
KEGG drug D10824
Also called: Clopidogrel besylate

[Properties]
Formula: C16H16ClNO2S. C6H6O3S
Exact mass: 479.0628
Mol weight: 480.00

[Efficacy]
Anticoagulant, Platelet aggregation inhibitor, Purinergic receptor P2Y12 antagonist

[Targets]
P2RY12

[Pathways of the targets]
Platelet activation (hsa04611)

[Metabolism]
Enzyme: CYP2C19; CYP3A4, CYP1A2, CYP2B6

[Interactions]
CYP inhibition: CYP2C8

[Class]
Blood modifier agent
DG01950  Antithrombotic agent
DG01712  Antiplatelet agent
DG01808  Thienopyridine
DG01809  P2Y12 receptor antagonist
DG01808  Thienopyridine
Metabolizing enzyme substrate
DG01892  CYP1A2 substrate
DG02919  CYP2B6 substrate
DG01639  CYP2C19 substrate
DG01633  CYP3A/CYP3A4 substrate
DG02913  CYP3A4 substrate
Metabolizing enzyme inhibitor
DG01641  CYP2C8 inhibitor

[Classification]
Anatomical Therapeutic Chemical (ATC) classification > B BLOOD AND BLOOD FORMING ORGANS > B01 ANTITHROMBOTIC AGENTS > B01A ANTITHROMBOTIC AGENTS > B01AC Platelet aggregation inhibitors excl. heparin > B01AC04 Clopidogrel
Drug groups > Blood modifier agent > DG01950  Antithrombotic agent > DG01712  Antiplatelet agent > DG01808  Thienopyridine > DG00155  Clopidogrel
Drug groups > Blood modifier agent > DG01809  P2Y12 receptor antagonist > DG01808  Thienopyridine > DG00155  Clopidogrel
Drug groups > Metabolizing enzyme substrate > DG01892  CYP1A2 substrate > DG00155  Clopidogrel
Drug groups > Metabolizing enzyme substrate > DG02919  CYP2B6 substrate > DG00155  Clopidogrel
Drug groups > Metabolizing enzyme substrate > DG01639  CYP2C19 substrate > DG00155  Clopidogrel
Drug groups > Metabolizing enzyme substrate > DG01633  CYP3A/CYP3A4 substrate > DG02913  CYP3A4 substrate > DG00155  Clopidogrel
Drug groups > Metabolizing enzyme inhibitor > DG01641  CYP2C8 inhibitor > DG00155  Clopidogrel
Target-based classification of drugs > G Protein-coupled receptors > Rhodopsin family > Purine / pyrimidine > P2RY12
New drug approvals in Europe [br08329.html] > European public assessment reports (EPAR) authorised medicine
Drug metabolizing enzymes and transporters [br08309.html] > Drug metabolizing enzymes

[Comment]
Thienopyridine derivative
ATC code: B01AC04
Chemical structure group: DG00155
Product (DG00155): D00769<JP/US>

[Cross-references]
CAS: 744256-69-7
PubChem: 319902624
